# EIF3F
Type: protein
Organism: Homo sapiens
Identifier: O00303
Protein name: Eukaryotic translation initiation factor 3 subunit F

Curated causal relations that act on it:
1. CDK11B (Cyclin-dependent kinase 11B) up-regulates the activity of EIF3F by phosphorylation at Thr119 (GAARVIGtLLGTVDK), Ser46 (PAAAPASsSDPAAAA).
  Evidence (PMID 19245811): Here, we identified a second eIF3f phosphorylation site (Thr119) by CDK11(p46) during apoptosis. We demonstrated that eIF3f is directly phosphorylated by CDK11(p46) in vivo. Phosphorylation of eIF3f plays an important role in regulating its function in translation and apoptosis. Phosphorylation of eIF3f enhances the association of eIF3f with the core eIF3 subunits during apoptosis.
  Evidence (PMID 19245811): EIF3f is phosphorylated by CDK11p46 at Ser46 during apoptosis. Phosphorylation of eIF3f plays an important role in regulating its function in translation and apoptosis. Phosphorylation of eIF3f enhances the association of eIF3f with the core eIF3 subunits during apoptosis.
2. CyclinD3/CDK11B (complex: CDK11B, CCND3) up-regulates the activity of EIF3F by phosphorylation at Thr119 (GAARVIGtLLGTVDK), Ser46 (PAAAPASsSDPAAAA).
  Evidence (PMID 19245811): Here, we identified a second eIF3f phosphorylation site (Thr119) by CDK11(p46) during apoptosis. We demonstrated that eIF3f is directly phosphorylated by CDK11(p46) in vivo. Phosphorylation of eIF3f plays an important role in regulating its function in translation and apoptosis. Phosphorylation of eIF3f enhances the association of eIF3f with the core eIF3 subunits during apoptosis.
  Evidence (PMID 19245811): EIF3f is phosphorylated by CDK11p46 at Ser46 during apoptosis. Phosphorylation of eIF3f plays an important role in regulating its function in translation and apoptosis. Phosphorylation of eIF3f enhances the association of eIF3f with the core eIF3 subunits during apoptosis.
3. Cullin 1-RBX1-Skp1 (complex: RBX1, SKP1, CUL1) destabilizes EIF3F by binding.
  Evidence (PMID 18354498; Mus musculus, C2C12 cell): Mediation of eIF3-f polyubiquitination by the SCFMAFbx. The association of MAFbx with the essential Skp1, Roc 1 and Cul1 proteins, specific components of an E3 ubiquitin–protein ligase (SCFMAFbx), was previously described. Here, we present evidence that during muscle atrophy MAFbx targets the eukaryotic initiation factor 3 subunit 5 (eIF3-f) for ubiquitination and degradation by the proteasome.
4. S (Spike glycoprotein, Severe acute respiratory syndrome-related coronavirus) down-regulates the activity of EIF3F by binding.
  Evidence (PMID 18231581; Homo sapiens): Coronavirus spike protein inhibits host cell translation by interaction with eIF3f
5. CDK11B (Cyclin-dependent kinase 11B) down-regulates EIF3F by phosphorylation at Ser46 (PAAAPASsSDPAAAA).
  Evidence (PMID 12446680; Homo sapiens): The interaction between cdk11p46 and eif3 p47 occurs in vitro and in vivo. In addition, cdk11 protein kinase isolated from cells undergoing apoptosis can phosphorylate eif3 p47in vitro, and serine phosphorylation of eif3 p47 occurs in cells during apoptosis.Purified recombinant cdk11p46 inhibited translation of a reporter gene in vitro in a dose-dependent manner.These data suggest that the function of the caspase-processed cdk11p110 isoform may be to inhibit translation during apoptosis. However, whether or not this inhibition of protein translation occurs in an eif3 p47-dependent or -independent manner remains to be clarified.
6. FBXO33 (F-box only protein 33) destabilizes EIF3F by polyubiquitination.
  Evidence (PMID 18354498; Mus musculus, C2C12 cell): Mediation of eIF3-f polyubiquitination by the SCFMAFbx. The association of MAFbx with the essential Skp1, Roc 1 and Cul1 proteins, specific components of an E3 ubiquitin–protein ligase (SCFMAFbx), was previously described. Here, we present evidence that during muscle atrophy MAFbx targets the eukaryotic initiation factor 3 subunit 5 (eIF3-f) for ubiquitination and degradation by the proteasome.
7. CDK11B (Cyclin-dependent kinase 11B) acts, with unknown effect, on EIF3F by phosphorylation at Thr119 (GAARVIGtLLGTVDK).
  Evidence (PMID 19245811; Homo sapiens): Here, we identified a second eif3f phosphorylation site (thr119) by cdk11p46 during apoptosis.Thr119 is located in the mov34 domain of eif3f which is important for both the translational inhibitory function of eif3ffurther studies of how eif3f phosphorylation regulates its function will refine insights into the mechanism and regulation of translation initiation, apoptotic signaling, and tumorigenesis.